Drug: Anagliptin and Metformin hydrochloride
KEGG drug D11109

[Properties]
* Component: Anagliptin, Metformin hydrochloride

[Efficacy]
* Antidiabetic

[Class]
* Antidiabetic agent
* DG02044  Hypoglycemic agent
* DG03032  Combination of metformin and DPP-4 inhibitor

[Classification]
* Therapeutic category of drugs in Japan > 3  Agents affecting metabolism > 39  Other agents affecting metabolism > 396  Antidiabetic agents > 3969  Others
* Drug groups > Antidiabetic agent > DG02044  Hypoglycemic agent > DG03032  Combination of metformin and DPP-4 inhibitor
* Drug classes > Antidiabetic agent > DG02044  Hypoglycemic agent

[Comment]
* Therapeutic category: 3969
* Product: D11109<JP>

[Cross-references]
* PubChem: 376219033
